Text mining of the figure suggests these Homo sapiens genes: PSC, PC, APC, GEM, DUSP9, INA, SON, SOX2, SKA1, RIF1, HAND1

Caption: The “signaling pathways regulating pluripotency of stem cells” KEGG pathway analysis of differentially expressed genes. The green and red colors indicate, respectively, upregulated and downregulated gene expression in the relevant comparisons. The boxes with gene names were separated into three parts containing the representation of mRNA expression from the 7th, 15th and 30th day of culture for right atrial appendage (RAA).
Paper: Expression Profile of Genes Encoding Proteins Involved in Regulation of Vasculature Development and Heart Muscle Morphogenesis—A Transcriptomic Approach Based on a Porcine Model. Mariusz J. Nawrocki, et al. Int J Mol Sci. 2021 Aug;22(16):8794. PMC8395751, F10
Pathway figure: Expression Profile of Genes Encoding Proteins Involved in Regulation of Vasculature Development and Heart Muscle Morphogenesis—A Transcriptomic Approach Based on a Porcine Model
